F37C12.3, Protein F37C12.3 (Caenorhabditis elegans)

Lipid-related gene in the LIPID MAPS Proteome Database (LMP008503). Gene ID 176008. UniProt Q20122.

Synonyms: CELE_F37C12.3
Function: Carrier of the growing fatty acid chain in fatty acid biosynthesis.
Similarity: Contains 1 acyl carrier domain.
GO process: fatty acid biosynthetic process (IEA)
Domains: Acyl carrier protein (ACP); Acyl carrier protein-like; Phosphopantetheine attachment site